EC 1.1.99.B11: oxotaxadiene-4alpha,9alpha-diol 9alpha-dehydrogenase (BRENDA)
Reaction: xotaxadiene-4alpha,9alpha-diol + acceptor = oxotaxadiene-4alpha-ol-9-one + reduced acceptor
Class: Oxidoreductases > Acting on the CH-OH group of donors > With unknown physiological acceptors